Curated chemical-gene interactions, Comparative Toxicogenomics Database
Organism: Rattus norvegicus

The compound results in increased secretion of protein:
- Epx (PMID 11907180)

Interactions in context:
- Cilomilast inhibits the reaction [the compound results in increased secretion of EPX protein] (PMID 11907180)
- NVP ABE171 inhibits the reaction [the compound results in increased secretion of EPX protein] (PMID 11907180)

Effects on cell and tissue processes:
- Cilomilast inhibits the reaction [the compound results in increased positive regulation of eosinophil activation], in Lung, Eosinophils (PMID 11907180)
- NVP ABE171 inhibits the reaction [the compound results in increased positive regulation of eosinophil activation], in Lung, Eosinophils (PMID 11907180)
- the compound results in increased positive regulation of eosinophil activation, in Lung, Eosinophils (PMID 11907180)
- Cilomilast inhibits the reaction [the compound results in increased positive regulation of eosinophil extravasation], in Lung, Eosinophils (PMID 11907180)
- NVP ABE171 inhibits the reaction [the compound results in increased positive regulation of eosinophil extravasation], in Lung, Eosinophils (PMID 11907180)
- the compound results in increased positive regulation of eosinophil extravasation, in Lung, Eosinophils (PMID 11907180)

Compound: ovalbumin-alum (MeSH C446402)
